Pathway for the synthesis of ADP-l-glycero-d-manno-heptose as proposed by Eidels and Osborn (, )
The rfaE Gene from Escherichia coli Encodes a Bifunctional Protein Involved in Biosynthesis of the Lipopolysaccharide  Core Precursor ADP-l-glycero-d-manno-Heptose. Miguel A. Valvano, et al. J Bacteriol. 2000 Jan;182(2):488-497. PMC94300, F1

Pathway for the synthesis of ADP-l-glycero-d-manno-heptose as proposed by Eidels and Osborn (, ). gmhA and gmhD are the only genes whose functions have been established biochemically (, ).

Automatic matches of the figure's words to Homo sapiens gene names (unchecked): WDTC1
